UDP-glucuronosyltransferase 1-1

Organism: Homo sapiens

Subunits:
DnaJ homolog subfamily B member 11 (DNAJB11, UniProt Q9UBS4)
HSP90B1 protein (HSP90B1 , UniProt Q96GW1)
Endoplasmic reticulum chaperone BiP (HSPA5, UniProt P11021), EC 3.6.4.10. Endoplasmic reticulum chaperone that plays a key role in protein folding and quality control in the endoplasmic reticulum lumen (PubMed:2294010, PubMed:23769672, PubMed:23990668, PubMed:28332555). Involved in the correct folding of proteins and degradation of misfolded proteins via its interaction with DNAJC10/ERdj5, probably to facilitate the release of DNAJC10/ERdj5 from its substrate (By similarity). Acts as a key repressor of the ERN1/IRE1-mediated unfolded protein response (UPR) (PubMed:1550958, PubMed:19538957). In the unstressed endoplasmic reticulum, recruited by DNAJB9/ERdj4 to the luminal region of ERN1/IRE1, leading to disrupt the dimerization of ERN1/IRE1, thereby inactivating ERN1/IRE1 (By similarity). Accumulation of misfolded protein in the endoplasmic reticulum causes release of HSPA5/BiP from ERN1/IRE1, allowing homodimerization and subsequent activation of ERN1/IRE1 (By similarity).
HYOU1 protein (HYOU1 , UniProt Q6IN67)
Protein disulfide-isomerase A2 (PDIA2, UniProt Q13087), EC 5.3.4.1
Protein disulfide-isomerase A4 (PDIA4, UniProt P13667), EC 5.3.4.1
Protein disulfide-isomerase A6 (PDIA6, UniProt Q15084), EC 5.3.4.1
Peptidyl-prolyl cis-trans isomerase B (PPIB, UniProt P23284), EC 5.2.1.8. PPIases accelerate the folding of proteins. It catalyzes the cis-trans isomerization of proline imidic peptide bonds in oligopeptides
Stromal cell-derived factor 2-like protein 1 (SDF2L1, UniProt Q9HCN8)
UDP-glucuronosyltransferase 1-1 (UGT1A1, UniProt P22309), EC 2.4.1.17. UDPGT is of major importance in the conjugation and subsequent elimination of potentially toxic xenobiotics and endogenous compounds. This isoform glucuronidates bilirubin IX-alpha to form both the IX-alpha-C8 and IX-alpha-C12 monoconjugates and diconjugate. Is also able to catalyze the glucuronidation of 17beta-estradiol, 17alpha-ethinylestradiol, 1-hydroxypyrene, 4-methylumbelliferone, 1-naphthol, paranitrophenol, scopoletin, and umbelliferone.
Endoplasmic reticulum resident protein 29 (ERP29, UniProt P30040)

Reactions catalysed:
Acetaminophen + Uridine diphosphate glucuronic acid => Acetaminophen glucuronide + Uridine 5'-diphosphate